Cell‐specific IL‐6 signalling mechanisms in HAPH vascular remodelling
Cellular Signalling Networks in High Altitude Pulmonary Hypertension: From Canonical Pathways to Emerging Targets. Sheng Ding, et al. Cell Prolif. 2026 Apr;59(4). PMC13052123, F8

Cell‐specific IL‐6 signalling mechanisms in HAPH vascular remodelling. In HAPH, IL‐6 exerts distinct effects on different vascular cells. Classical signalling through the membrane IL‐6 receptor (sIL‐6R) on pulmonary artery smooth muscle cells (PASMCs) directly promotes hypertrophy and proliferation. Concurrently, IL‐6 trans‐signalling via the soluble IL‐6R (sIL‐6R) complex activates endothelial cells, triggering a pro‐inflammatory response. The convergence of these pathways leads to synergistic promotion of vascular inflammation, remodelling and the progression of HAPH

Automatic matches of the figure's words to Homo sapiens gene names (unchecked): ADAMTS1, JAK1, JAK2, STAT3, TYK2, VCAM1, PCNA, ICAM1, CCND1, CXCL8
